# Meropenem (INN)
KEGG drug D08185
Also called: Merrem I.V. (TN); Meronem (TN)

Properties
Formula: C17H25N3O5S
Exact mass: 383.1515
Mol weight: 383.46

Efficacy
Antibacterial, Cell wall biosynthesis inhibitor

Targets
penicillin binding protein

Pathways of the targets
Peptidoglycan biosynthesis (ko00550)

Interactions
Drug interaction

Class
Antibacterial
DG01710  beta-Lactam antibiotic
DG01713  Penicillin skeleton group
DG01458  Carbapenem

Classification
Anatomical Therapeutic Chemical (ATC) classification > J ANTIINFECTIVES FOR SYSTEMIC USE > J01 ANTIBACTERIALS FOR SYSTEMIC USE > J01D OTHER BETA-LACTAM ANTIBACTERIALS > J01DH Carbapenems > J01DH02 Meropenem
Drug groups > Antibacterial > DG01710  beta-Lactam antibiotic > DG01713  Penicillin skeleton group > DG01458  Carbapenem > DG00591  Meropenem
Antimicrobials > Antibacterials > Cell wall biosynthesis inhibitor, beta-lactam > Carbapenem

Comment
ATC code: J01DH02
Chemical structure group: DG00591
Product (DG00591): D02222<JP/US>
Product (mixture): D11015<US>

Cross-references
CAS: 96036-03-2
PubChem: 96024875
PDB-CCD: MEM[PDBj]
LigandBox: D08185
NIKKAJI: J327.339C
